Pathway figure: Canonical Wnt pathway and the potentiating effect of RSPO
Paper: The role of R-spondin proteins in cancer biology. Eline J. ter Steege, et al. Oncogene. 2021;40(47):6469-6478. PMC8616751, F1
Possible Homo sapiens genes, matched automatically to the figure's text: ZNRF3, RNF43, LGR4, LGR5, LGR6, JUN, LRP6, LRP5, APC, GAK

Caption: A In the absence of canonical Wnt ligands the central destruction complex induces β-catenin degradation, restraining the transcription of Wnt target genes. B Canonical Wnt ligands induce dissociation of β-catenin from the degradation complex, leading to β-catenin accumulation, nuclear translocation and transcription of Wnt target genes. Ubiquitin ligases ZNRF3/RNF43 negatively regulate the Wnt pathway by internalizing and degrading membrane receptors LRP5/6 and FZD, thereby reducing Wnt receptor availability at the membrane. C RSPOs potentiate the canonical Wnt pathway by clearing negative regulators ZNRF3/RNF43 from the membrane, thereby increasing membranous Wnt receptor availability and potentiation of Wnt ligand-mediated pathway activation.
